MNXR204656: reaction in the MetaNetX namespace

Reaction: 2-[(2R,5Z)-2-carboxy-4-methylthiazol-5(2H)-ylidene]ethyl phosphate + [ThiS protein] + 2 H2O = Iminoglycine + Thiocarboxy-[ThiS protein] + 1-deoxy-D-xylulose 5-phosphate
Not balanced or not checked.
Compounds:
- 2-[(2R,5Z)-2-carboxy-4-methylthiazol-5(2H)-ylidene]ethyl phosphate (MNXM1368923; chebi:62899), C7H7NO6PS, charge -3, SMILES CC1=N[C@@H](C(=O)[O-])S/C1=C\COP(=O)([O-])[O-]
- [ThiS protein] (MNXM1564108; vmhM:this), C4H7N2O3*, charge 0, SMILES [*]NCC(=O)NCC(=O)O
- H2O (WATER; mnx:WATER), H2O, charge 0, SMILES [H]O[H]
- Iminoglycine (MNXM1560630; vmhM:imogly), C2H3NO2, charge 0, SMILES [H]/N=C\C(=O)O
- Thiocarboxy-[ThiS protein] (MNXM1564109; vmhM:thissh), C4H7N2O2S*, charge 0, SMILES [*]NCC(=O)NCC(=O)S
- 1-deoxy-D-xylulose 5-phosphate (MNXM622; chebi:57792), C5H9O7P, charge -2, SMILES CC(=O)[C@@H](O)[C@H](O)COP(=O)([O-])[O-]

The same reaction in each source database:
- VMH DXYTST: Iminoglycine + 1-deoxy-D-xylulose 5-phosphate + Thiocarboxy-[ThiS protein] => h + 2 Water + [ThiS protein] + 2-[(2R,5Z)-2-Carboxy-4-methylthiazol-5(2H)-ylidene]ethyl phosphate
